Relations of Homo sapiens palmitoyl ethanolamide in HumanCyc, through Pathway Commons
Pathway Commons derived these pairs by rule from the database's reactions. Any PMIDs belong to those reactions, and may not test the pair.

palmitoyl ethanolamide is used to produce ethanolaminium(1+); hexadecanoate.